Acsl3: innate immunity interactions
Curated in InnateDB. Organism: Mus musculus.

- Complex of 3 interactors (physical association; Acsl3 dna). chromatin immunoprecipitation assay, hepatoma cell line, PMID 14521963